One subsystem of OptFlux repository model iTO977, a genome-scale metabolic model of Saccharomyces cerevisiae S288C: 9 reactions and 10 genes.

- homocysteine_C4H9NO2S + S-adenosyl-L-methionine_C15H22N6O5S → L-methionine_C5H11NO2S + S-adenosyl-L-homocysteine_C14H20N6O5S in the cytoplasm. Homocysteine S-methyltransferase 1 (EC 2.1.1.10), encoded by MHT1 [YLL062C] or SAM4 [YPL273W].
- L-glutamate_C5H9NO4 + oxaloacetate_C4H4O5 ⇌ L-aspartate_C4H7NO4 + 2-oxoglutarate_C5H6O5 in the peroxisome. Aspartate aminotransferase, peroxisomal, encoded by AAT2 [YLR027C].
- acetyl-CoA_C23H38N7O17P3S + carnitinium_C7H15NO3 → coenzyme A_C21H36N7O16P3S + O-acetylcarnitine_C9H17NO4 in the peroxisome. Carnitine O-acetyltransferase, peroxisomal (EC 2.3.1.7), encoded by CAT2 [YML042W].
- glutamate_C5H9NO4 + oxaloacetate_C4H4O5 ⇌ 2-oxoglutarate_C5H6O5 + L-aspartate_C4H7NO4 in the mitochondrion. Aspartate aminotransferase, mitochondrial (EC 2.6.1.1), encoded by AAT1 [YKL106W].
- pyruvate_C3H4O3 + glutamate_C5H9NO4 ⇌ 2-oxoglutarate_C5H6O5 + L-alanine_C3H7NO2 in the mitochondrion. Probable alanine aminotransferase, mitochondrial (EC 2.6.1.2), encoded by ALT1 [YLR089C].
- coenzyme A_C21H36N7O16P3S + O-acetylcarnitine_C9H17NO4 → carnitinium_C7H15NO3 + acetyl-CoA_C23H38N7O17P3S in the mitochondrion. Putative mitochondrial carnitine O-acetyltransferase (EC 2.3.1.7), encoded by YAT1 [YAR035W].
- L-glutamine_C5H10N2O3 + L-aspartate_C4H7NO4 + ATP_C10H16N5O13P3 → diphosphate_H4O7P2 + L-glutamate_C5H9NO4 + L-asparagine_C4H8N2O3 + AMP_C10H14N5O7P in the cytoplasm. Asparagine synthetase [glutamine-hydrolyzing] 1 (EC 6.3.5.4), encoded by ASN2 [YGR124W] or ASN1 [YPR145W].
- oxaloacetate_C4H4O5 + L-glutamate_C5H9NO4 ⇌ 2-oxoglutarate_C5H6O5 + L-aspartate_C4H7NO4 in the cytoplasm. Aspartate aminotransferase, cytoplasmic (EC 2.6.1.1), encoded by AAT2 [YLR027C].
- pyruvate_C3H4O3 + L-glutamate_C5H9NO4 ⇌ 2-oxoglutarate_C5H6O5 + L-alanine_C3H7NO2 in the cytoplasm. Probable alanine aminotransferase (EC 2.6.1.2), encoded by ALT2 [YDR111C].

Subsystem: Alanine and aspartate metabolism